sulfide oxidation II (flavocytochrome c)

Source: MetaCyc pathway diagram

Identifier: PWY-5274

Processes:
1. 2 an oxidized c-type cytochrome + hydrogen sulfide => S0 + 2 H+ + 2 a reduced c-type cytochrome
   catalysed by: flavocytochrome c sulfide dehydrogenase (FccA, FccB); flavocytochrome c sulfide dehydrogenase (flavocytochrome c cytochrome subunit, flavocytochrome c flavoprotein subunit) (inhibited by hydrogen cyanide); SoxF [outer membrane-bounded periplasmic space] (needs or is activated by FAD [outer membrane-bounded periplasmic space]) (inhibited by hydrogen cyanide [outer membrane-bounded periplasmic space], S0 [outer membrane-bounded periplasmic space], sulfite [outer membrane-bounded periplasmic space])
